MINDY4B (Homo sapiens): relations recorded in Comparative Toxicogenomics Database

MINDY4B is affected by Aflatoxin B2 alpha [PMID 30157460].